Schematic diagram illustrating the interaction between neuroinflammation and microglial activation, as well as a separate schematic diagram depicting the TREM2 signaling pathway
Prevention and Treatment Strategies for Alzheimer’s Disease: Focusing on Microglia and Astrocytes in Neuroinflammation. Shenghao Zhang, et al. J Inflamm Res. 2024;17(NA). PMC11484773, F2

A schematic diagram illustrating the interaction between neuroinflammation and microglial activation, as well as a separate schematic diagram depicting the TREM2 signaling pathway. (A): The interaction between neuroinflammation and microglial activation; (B) TREM2 signaling pathway. TREM downstream signaling regulation is contingent upon the activity status of DAP10 and DAP12. Following the binding of TREM2 to its ligand, the co-receptor molecule undergoes phosphorylation and subsequently recruits intracellular signal transduction molecules (DAP12 associates with Syk, while DAP10 associates with PI3K); Syk: spleen tyrosine kinase; PI3K: phosphatidylinositol 3-kinase). Some cartoon components were from www.figdraw.com for model drawing

Automatic matches of the figure's words to Homo sapiens gene names (unchecked): ADAM10, ADAM17, TREM2, TNF, SYK
